SynGO synapse annotation of Prkcg
Organism: Rattus norvegicus
Type: Gene Ontology causal activity model
Rationale: Using immuno-electron microscopy it is demonstrated that PKC gamma is present in the postsynaptic cytosol.. Experimental description: Wistar rats weighing 150-200g were anesthetized with intraperitoneal injection of pentobarbital (40 mg/kg)
Gene products: Prkcg

Annotated activities:
1. activity of Prkcg [PMID 2202488]
   occurs in: postsynaptic cytosol (part of hippocampal formation) [PMID 2202488]